Relations of Homo sapiens SSU72 in PhosphoSitePlus, through Pathway Commons

SSU72 has its phosphorylation controlled by AURKB [PMID 21659604, 24149858, 25159151, 32645325].